D-beta-hydroxybutyrate dehydrogenase, mitochondrial (gene BDH1, UniProt Q02337, BMDBP01010)

Organism: Bos taurus
Type: enzyme
EC: 1.1.1.30
General function: Lipid transport and metabolism

Reactions
(R)-3-Hydroxybutyric acid + NAD <=> Acetoacetic acid + NADH

Associated metabolites
(R)-3-Hydroxybutyric acid; Acetoacetic acid; NAD; NADH